Regulon: TrpR regulon
Species: Erwinia carotovora subsp. atroseptica SCRI1043
Database: RegPrecise 3
Biological process: Tryptophan biosynthesis
Effector: Tryptophan
Regulator family: TrpR
Regulator locus tag: ECA3899
Regulog: TrpR - Enterobacteriales
Regulator type: Transcription factor
Regulation mode: repressor
Size: 7 genes in 2 operons
Method: comparative genomics reconstruction; positions are relative to the first gene's start codon

Regulated operons:
- trpR. Site: CGTACTAGTTAAATAGTATG at -30 (score 6.2). Genes: trpR (ECA3899): Trp operon repressor.
- trpE-trpD-trpD-trpC-trpB-trpA. Site: CGAACCAGTTAACTAGTACA at -231 (score 6.2). Genes: trpE (ECA2296): Anthranilate synthase, aminase component (EC 4.1.3.27); trpD (ECA2297): Anthranilate synthase, amidotransferase component (EC 4.1.3.27) / Anthranilate phosphoribosyltransferase (EC 2.4.2.18); trpD (ECA2298): Anthranilate synthase, amidotransferase component (EC 4.1.3.27) / Anthranilate phosphoribosyltransferase (EC 2.4.2.18); trpC (ECA2299): Indole-3-glycerol phosphate synthase (EC 4.1.1.48) / Phosphoribosylanthranilate isomerase (EC 5.3.1.24); trpB (ECA2300): Tryptophan synthase beta chain (EC 4.2.1.20); trpA (ECA2301): Tryptophan synthase alpha chain (EC 4.2.1.20).
